Triclosan
Electrophorus electricus, Comparative Toxicogenomics Database, MeSH D014260

Triclosan results in decreased activity of protein:
- ACHE (PMID 34942273)
